Acsm4, acyl-CoA synthetase medium-chain family member 4 (Rattus norvegicus)

Lipid-related gene in the LIPID MAPS Proteome Database (LMP013414). Gene ID 353317. UniProt Q7TN78.

Synonyms: Omacs;
Alternate names: acyl-coenzyme A synthetase ACSM4, mitochondrial; O-MACS; olfactory specific medium-chain acyl CoA synthetase;
Map Location: 1q35
EC Number: 6.2.1.2
Summary: acyl-CoA synthase enzyme involved in fatty acid metabolism; may be involved in processing odorants [RGD, Feb 2006]
Catalytic Activity: ATP + a carboxylate + CoA = AMP + diphosphate + an acyl-CoA.
Cofactor: Name=Mg(2+); Xref=ChEBI:CHEBI:18420; Evidence= ; Name=Mn(2+); Xref=ChEBI:CHEBI:29035; Evidence= ;
Function: Has medium-chain fatty acid:CoA ligase activity with broad substrate specificity (in vitro). Acts on acids from C(4) to C(11) and on the corresponding 3-hydroxy- and 2,3- or 3,4- unsaturated acids (in vitro)
Similarity: Belongs to the ATP-dependent AMP-binding enzyme family
Subcellular Location: Mitochondrion matrix .
Tissue Specificity: Detected in adult olfactory epithelium
KEGG pathways: Butanoate metabolism; Metabolic pathways
GO function: ATP binding (IEA); butyrate-CoA ligase activity (IEA); fatty-acyl-CoA synthase activity (IDA); metal ion binding (IEA); odorant binding (NAS)
GO process: acyl-CoA metabolic process (IDA); fatty acid metabolic process (IEA); sensory perception of smell (NAS)
GO component: mitochondrion (IDA)
Domains: AMP-binding enzyme C-terminal domain; AMP-binding, conserved site; AMP-dependent synthetase/ligase